RHEA:33579: UDP-N-acetyl-2-amino-2-deoxyglucuronate dehydrogenase

Enzyme classification: EC 1.1.1.335, UDP-N-acetyl-2-amino-2-deoxyglucuronate dehydrogenase
Equation: UDP-2-acetamido-2-deoxy-alpha-D-glucuronate + NAD(+) = UDP-2-acetamido-2-deoxy-alpha-D-ribo-hex-3-uluronate + NADH + H(+)
Left side:
- UDP-2-acetamido-2-deoxy-alpha-D-glucuronate [UDP-2-acetamido-2-deoxy-α-D-glucuronate(3−)]: CHEBI:65040; formula C17H22N3O18P2, charge -3; SMILES CC(=O)N[C@H]1[C@@H](OP(=O)([O-])OP(=O)([O-])OC[C@H]2O[C@@H](n3ccc(=O)[nH]c3=O)[C@H](O)[C@@H]2O)O[C@H](C(=O)[O-])[C@@H](O)[C@@H]1O
- NAD(+) [NAD(1−)]: CHEBI:57540; formula C21H26N7O14P2, charge -1; SMILES NC(=O)c1ccc[n+]([C@@H]2O[C@H](COP(=O)([O-])OP(=O)([O-])OC[C@H]3O[C@@H](n4cnc5c(N)ncnc54)[C@H](O)[C@@H]3O)[C@@H](O)[C@H]2O)c1
Right side:
- UDP-2-acetamido-2-deoxy-alpha-D-ribo-hex-3-uluronate [UDP-2-acetamido-2-deoxy-α-D-ribo-hex-3-uluronate(3−)]: CHEBI:62250; formula C17H20N3O18P2, charge -3; SMILES CC(=O)N[C@@H]1C(=O)[C@H](O)[C@@H](C(=O)[O-])O[C@@H]1OP(=O)([O-])OP(=O)([O-])OC[C@H]1O[C@@H](n2ccc(=O)[nH]c2=O)[C@H](O)[C@@H]1O
- NADH [NADH(2−)]: CHEBI:57945; formula C21H27N7O14P2, charge -2; SMILES NC(=O)C1=CN([C@@H]2O[C@H](COP(=O)([O-])OP(=O)([O-])OC[C@H]3O[C@@H](n4cnc5c(N)ncnc54)[C@H](O)[C@@H]3O)[C@@H](O)[C@H]2O)C=CC1
- H(+) [hydron]: CHEBI:15378; formula H, charge 1; SMILES [H+]
Reaction SMILES (left to right): CC(=O)N[C@H]1[C@@H](OP(=O)([O-])OP(=O)([O-])OC[C@H]2O[C@@H](N3C=CC(=O)NC3=O)[C@H](O)[C@@H]2O)O[C@H](C(=O)[O-])[C@@H](O)[C@@H]1O.NC(=O)C1=CC=C[N+]([C@@H]2O[C@H](COP(=O)([O-])OP(=O)([O-])OC[C@H]3O[C@@H](N4C=NC5=C4N=CN=C5N)[C@H](O)[C@@H]3O)[C@@H](O)[C@H]2O)=C1>>CC(=O)N[C@@H]1C(=O)[C@H](O)[C@@H](C(=O)[O-])O[C@@H]1OP(=O)([O-])OP(=O)([O-])OC[C@H]1O[C@@H](N2C=CC(=O)NC2=O)[C@H](O)[C@@H]1O.NC(=O)C1=CN([C@@H]2O[C@H](COP(=O)([O-])OP(=O)([O-])OC[C@H]3O[C@@H](N4C=NC5=C4N=CN=C5N)[C@H](O)[C@@H]3O)[C@@H](O)[C@H]2O)C=CC1.[H+]
Status: approved, chemically balanced.
Cross-references: MetaCyc RXN-13585; KEGG R10140

Enzymes curated in Swiss-Prot (1 proteins, 1 organisms):
- Pseudomonas aeruginosa (strain ATCC 15692 / DSM 22644 / CIP 104116 / JCM 14847 / LMG 12228 / 1C / PRS 101 / PAO1): wbpB, UDP-N-acetyl-2-amino-2-deoxy-D-glucuronate oxidase (G3XD23; experimental; PMID:19282284, PMID:19348502)

Literature: PMID:20690587, PMID:19282284, PMID:19348502, PMID:21241053
